ncrna

Organism: Plasmodium falciparum 3D7
Source: Malaria Parasite Metabolic Pathways (MPMP)

Proteins in the map:
- Dis3 (EC 3.1.16.1): PF3D7_1359300 (exosome complex exonuclease RRP44)
- H2A.Z: PF3D7_0320900
- HP1: PF3D7_1220900 (heterochromatin protein 1)
- Mtr4 (EC 3.6.4.13): PF3D7_0602100 (ATP-dependent RNA helicase, mtr4)
- Rrp6 (EC 3.1.13.-): PF3D7_1449700 (exosome complex exonuclease RRP6)
